Organisms with evidence: Terrabacter ginsenosidimutans
Source: MetaCyc

Reactions in order:
1. (20S)-ginsenoside Rg3 + H2O => (20S)-ginsenoside Rh2 + D-glucopyranose (EC 3.2.1.193)
   enzyme: ginsenoside Rg3 3-O-β-glucosidase, gene not recorded (protein ginsenosidase type I)
   enzyme: ginsenoside β- glucosidase, gene not recorded
   enzyme: (20S)-ginsenoside Rg3 3-O-glucosidase [Terrabacter ginsenosidimutans], encoded by bgpA (D2KAT1); inhibited by Hg2+

Genes (1): bgpA

This is the pathway ginsenoside degradation III

Identifier: PWY-6413
Pathway class: Terpenoid Degradation
Expected taxonomic range: Panax
Expected taxonomic range: Panax
